Reactions and enzymes of one metabolic pathway
- cyclomaltodextrin glucanotransferase (EC 2.4.1.19); cyclomaltodextrinase (EC 3.2.1.54): cyclomaltodextrin + H2O = linear maltodextrin
   note: natural substrates
   ids: KEGG R03122,R06160; MetaCyc 2.4.1.19-RXN,CYCLOMALTODEXTRINASE-RXN,RXN-12181; SABIO-RK 13624; BRENDA BR16009,BS372798,BS377790,BS389790,BS408388
- glucan 1,6-alpha-glucosidase (EC 3.2.1.70); maltose-forming alpha-amylase (EC 3.2.1.B36); malto-alpha-amylase (reducing end) (EC 3.2.1.B8);  (EC 3.2.1); alpha-amylase (EC 3.2.1.1) [Homo sapiens AMY1A, AMY1B, AMY1C, AMY2B, AMY2A; Mus musculus Amy2a5, Amy1; Escherichia coli K-12 malS, amyA; Arabidopsis thaliana AMY1, AMY2, AMY3; Bacillus subtilis subsp. subtilis str. 168 amyE]; oligo-1,6-glucosidase (EC 3.2.1.10) [Homo sapiens SI; Mus musculus Sis; Saccharomyces cerevisiae S288C IMA2, IMA5, IMA3, IMA1, IMA4; Bacillus subtilis subsp. subtilis str. 168 malL, ycdG, yugT]; glucan 1,4-alpha-maltotriohydrolase (EC 3.2.1.116); glucan 1,4-alpha-maltohydrolase (EC 3.2.1.133); neopullulanase (EC 3.2.1.135); alpha-D-xyloside xylohydrolase (EC 3.2.1.177) [Escherichia coli K-12 yicI; Arabidopsis thaliana XYL1, XYL2]; beta-amylase (EC 3.2.1.2) [Arabidopsis thaliana BAM1, BAM2, BAM3, BAM5, BAM6, BAM7, BAM8]; alpha-glucosidase (EC 3.2.1.20) [Homo sapiens GANC, GAA, MGAM; Mus musculus Ganc, Gaa; Saccharomyces cerevisiae S288C MAL12, MAL32; Escherichia coli K-12 malZ]; glucan 1,4-alpha-glucosidase (EC 3.2.1.3) [Homo sapiens MGAM2; Saccharomyces cerevisiae S288C SGA1]; cyclomaltodextrinase (EC 3.2.1.54): maltotriose + H2O = maltose + D-glucose
   note: Endohydrolysis of (1→4)-α-D-glucosidic linkages in polysaccharides containing three or more (1→4)-α-linked D-glucose units.  Acts on starch, glycogen and related polysaccharides and oligosaccharides in a random manner; reducing groups are liberated in the α-configuration. The term "α" relates to the initial anomeric configuration of the free sugar group released and not to the configuration of the linkage hydrolysed.; In this reaction |FRAME: Maltodextrins| is hydrolyzed to a mixture of |FRAME: MALTOSE| and |FRAME: ALPHA-GLUCOSE|.  Stoichiometric coefficients are undetermined.; natural substrates
   ids: MetaCyc 3.2.1.1-RXN,RXN-12188,RXN0-5183; SABIO-RK 10204,6585; BRENDA BS214435,BS361255,BS361273,BS372381,BS374650,BS380766,BS382260
Gene names in square brackets are Swiss-Prot proteins with that EC number.

Pathway: starch degradation IV (MetaCyc pathway; reactions matched in BKMS-react)